# Propoxycaine
KEGG compound C07895

Properties:
Formula: C16H26N2O3
Exact mass: 294.1943
Mol weight: 294.39

Cross-references:
CAS: 86-43-1
PubChem: 10097
NIKKAJI: J4.259E
